Type: protein
Organism: Homo sapiens

Curated causal relations that act on it:
1. Corticotropin (Pro-opiomelanocortin) up-regulates the activity of [this protein] by binding.
  Evidence (PMID 20371771; Cricetulus griseus, adrenal gland): Here, we show that, whereas MRAP was essential for activation of [this protein] signaling, MRAP2 was an endogenous inhibitor that competed with MRAP for binding to [this protein] and decreased the potency of adrenocorticotropic hormone (ACTH), the endogenous agonist for MC2Rs, in stimulating the production of adenosine 3',5'-monophosphate (cAMP).
2. MRAP (Melanocortin-2 receptor accessory protein) up-regulates the activity of [this protein] by binding.
  Evidence (PMID 19329486; Cricetulus griseus, CHO cell): We report that MRAP and MRAP2 can interact with all 5 MCRs. This interaction results in [this protein] surface expression and signaling.We have previously identified MRAP as an accessory protein for [this protein], required for receptor trafficking to the cell surface and the formation of a functional [this protein]. Here we have identified MRAP2 as a homologue of MRAP. Like MRAP, MRAP2 is able to support [this protein] cell-surface expression, producing a functional ACTH-responsive receptor.
3. MRAP2 (Melanocortin-2 receptor accessory protein 2) up-regulates the activity of [this protein] by binding.
  Evidence (PMID 19329486; Cricetulus griseus, CHO cell): We report that MRAP and MRAP2 can interact with all 5 MCRs. This interaction results in [this protein] surface expression and signaling.We have previously identified MRAP as an accessory protein for [this protein], required for receptor trafficking to the cell surface and the formation of a functional [this protein]. Here we have identified MRAP2 as a homologue of MRAP. Like MRAP, MRAP2 is able to support [this protein] cell-surface expression, producing a functional ACTH-responsive receptor.
4. POMC (Pro-opiomelanocortin) up-regulates the activity of [this protein] by binding.
  Evidence (PMID 20371771; Cricetulus griseus, adrenal gland): Here, we show that, whereas MRAP was essential for activation of [this protein] signaling, MRAP2 was an endogenous inhibitor that competed with MRAP for binding to [this protein] and decreased the potency of adrenocorticotropic hormone (ACTH), the endogenous agonist for MC2Rs, in stimulating the production of adenosine 3',5'-monophosphate (cAMP).
5. AGRP (Agouti-related protein) down-regulates the activity of [this protein] by binding.
  Evidence (PMID 20371771; Homo sapiens): The melanocortin (MC) receptor family consists of five Gs-coupled receptors that control various physiological functions in response to four distinct agonists, adrenocorticotropic hormone (ACTH, also known as corticotrophin) and α, β, and γ melanocyte–stimulating hormone (MSH), which are derived from the proopiomelanocortin precursor protein, and two inverse agonists, agouti and agouti-related proteins
6. ASIP (Agouti-signaling protein) down-regulates the activity of [this protein] by binding.
  Evidence (PMID 20371771; Homo sapiens): The melanocortin (MC) receptor family consists of five Gs-coupled receptors that control various physiological functions in response to four distinct agonists, adrenocorticotropic hormone (ACTH, also known as corticotrophin) and α, β, and γ melanocyte–stimulating hormone (MSH), which are derived from the proopiomelanocortin precursor protein, and two inverse agonists, agouti and agouti-related proteins

Regulated entity: MC2R
Identifier: Q01718
Protein name: Adrenocorticotropic hormone receptor